Type: synthetic organic

Targets:
1. phosphodiesterase 4B [PDE4B] (inhibitor, inhibition; pIC50 8.8; human)
2. phosphodiesterase 4D [PDE4D] (inhibitor, inhibition; pIC50 8.8; human)

Ligand: prifemilast